Studies in the antiviral molecular mechanisms of 25-hydroxycholesterol: Disturbing cholesterol homeostasis and post-translational modification of proteins
Studies in the antiviral molecular mechanisms of 25-hydroxycholesterol: Disturbing cholesterol homeostasis and post-translational modification of proteins. Shijie Mao, et al. Eur J Pharmacol. 2022 Jul 5;926:175033-175033. PMC9119167, F4

The antiviral mechanisms of 25-hydroxycholesterol (25HC). Yellow box: 25HC inhibits cholesterol transport by reducing the expression of Niemann–Pick protein C1 (NPC1) or interacting with oxysterol-binding proteins (OSBP) and NPC1 directly, which both result in accumulation of cholesterol in late endosome (LE) that impedes viral vesicle fusing with LE. Blue box: 25HC disturbs prenylation of viral proteins by reducing production of farnesyl pyrophosphate (FPP) and geranylgeranyl pyrophosphate (GGPP) in the dependent pathway of sterol-regulatory element-binding proteins (SREBP)-2; 25HC promotes production of abnormal viral glycoprotein by increasing the sensitivity of the N-linked glycan to endoglycosidase. Green box: 25HC impairs lipid raft in the cytomembrane by stimulating expression of adenosine triphosphate-binding cassette (ABC) A1/ABCG1 in the dependent pathway of liver X receptor (LXR) and may reduce clathrin-coated pits by inhibiting NPC1 in order to suppress viral entry; 25HC depletes the level of cholesterol in the membrane and disturbs the synthesis of intracellular lipids required for viral invasion by activating LXR and cholesteryl ester by acyl-coenzyme A: cholesterol acyl-transferase (ACAT) and inhibiting the SREBP pathway.

Candidate Homo sapiens genes, from OCR of the figure and alias matching: NPC1, ABCA1, ABCG1, OSBP, PTMS
